Drug: Guanoxabenz (USAN/INN)
KEGG drug D04398

[Properties]
  Formula: C8H8Cl2N4O
  Exact mass: 246.0075
  Mol weight: 247.08

[Efficacy]
  Antihypertensive

[Class]
  Cardiovascular agent
  DG01739  Peripherally-acting antiadrenergic

[Classification]
  Anatomical Therapeutic Chemical (ATC) classification > C CARDIOVASCULAR SYSTEM > C02 ANTIHYPERTENSIVES > C02C ANTIADRENERGIC AGENTS, PERIPHERALLY ACTING > C02CC Guanidine derivatives > C02CC07 Guanoxabenz
  Drug groups > Cardiovascular agent > DG01739  Peripherally-acting antiadrenergic

[Comment]
  Guanidine derivative
  ATC code: C02CC07

[Cross-references]
  CAS: 24047-25-4
  PubChem: 47206281
  LigandBox: D04398
  NIKKAJI: J20.334C
